Relations of Homo sapiens TNFAIP8L2 in PhosphoSitePlus, through Pathway Commons

TNFAIP8L2 has its phosphorylation controlled by MAP3K7 [PMID 27251275, 32188758].